Pathway: L-arginine biosynthesis
Organism: Oenococcus oeni (strain ATCC BAA-331 / PSU-1)

Class: Amino-acid biosynthesis

Sub-pathway: carbamoyl phosphate from bicarbonate
Step 1 of 1: Carbamoyl phosphate synthase large chain, gene carB (OEOE_0261), UniProt Q04H29, EC 6.3.4.16, 6.3.5.5
  hydrogencarbonate + L-glutamine + 2 ATP + H2O = carbamoyl phosphate + L-glutamate + 2 ADP + phosphate + 2 H(+) [RHEA:18633]
  hydrogencarbonate + NH4(+) + 2 ATP = carbamoyl phosphate + 2 ADP + phosphate + 2 H(+) [RHEA:18029]
  Cofactors: Mg(2+), Mn(2+)
  Evidence for the pathway: by sequence model

Sub-pathway: L-arginine from L-ornithine and carbamoyl phosphate
Step 2 of 3: Argininosuccinate synthase, gene argG (OEOE_0939), UniProt Q04FC0, EC 6.3.4.5
  L-citrulline + L-aspartate + ATP = 2-(N(omega)-L-arginino)succinate + AMP + diphosphate + H(+) [RHEA:10932]
  Location: Cytoplasm
  Evidence for the pathway: by sequence model
